Reaction: 15 CO2 (MNXM13) + Methoxy meroacid ACP (MNXM5821) + 30 NADP(+) (MNXM5) + 14 ACP (MNXM740696) + 16 H2O (WATER) = hexacosanoate (MNXM1833) + 15 Malonyl-acyl-carrierprotein- (MNXM731940) + 30 NADPH (MNXM738702)
Not balanced or not checked.
Compounds:
- CO2 (MNXM13; chebi:16526), CO2, charge 0, SMILES O=C=O
- Methoxy meroacid ACP (MNXM5821; biggM:mmeroacidACP)
- NADP(+) (MNXM5; chebi:58349), C21H25N7O17P3, charge -3, SMILES NC(=O)C1=CC=C[N+]([C@@H]2O[C@H](COP(=O)([O-])OP(=O)([O-])OC[C@H]3O[C@@H](N4C=NC5=C4N=CN=C5N)[C@H](OP(=O)([O-])[O-])[C@@H]3O)[C@@H](O)[C@H]2O)=C1
- ACP (MNXM740696; seedM:cpd11493)
- H2O (WATER; mnx:WATER), H2O, charge 0, SMILES [H]O[H]
- hexacosanoate (MNXM1833; chebi:31013), C26H51O2, charge -1, SMILES CCCCCCCCCCCCCCCCCCCCCCCCCC(=O)[O-]
- Malonyl-acyl-carrierprotein- (MNXM731940; seedM:cpd11492)
- NADPH (MNXM738702; chebi:57783), C21H26N7O17P3, charge -4, SMILES NC(=O)C1=CN([C@@H]2O[C@H](COP(=O)([O-])OP(=O)([O-])OC[C@H]3O[C@@H](N4C=NC5=C4N=CN=C5N)[C@H](OP(=O)([O-])[O-])[C@@H]3O)[C@@H](O)[C@H]2O)C=CC1

The same reaction in each source database:
- ModelSEED: 30 NADPH + 26 H+ + 15 Malonyl-acyl-carrierprotein- + hexacosanoate = 16 H2O + 30 NADP + 15 CO2 + 14 ACP + methoxy meroacid ACP

Names: mycolic acid synthase (C56); MYCSacp56

Source identifiers: ModelSEED rxn10630
MetaNetX MNXR136374
